Reaction: S-adenosyl-L-methionine:L-arginine Nomega-methyltransferase
KEGG reaction R12929

[Equation]
S-Adenosyl-L-methionine + L-Arginine <=> S-Adenosyl-L-homocysteine + N(omega)-Methyl-L-arginine

[Compounds]
S-Adenosyl-L-methionine (C00019, C15H22N6O5S)
S-Adenosyl-L-homocysteine (C00021, C14H20N6O5S)
L-Arginine (C00062, C6H14N4O2)
N(omega)-Methyl-L-arginine (C03884, C7H16N4O2)

[Enzymes]
arginine Nomega-methyltransferase (EC 2.1.1.381)

[Cross-references]
RHEA: 59759
